iKS1317 (BioModels BIOMD0000001087): Fatty acid biosynthesis
Organism: an unnamed organism
85 reactions and 53 genes.
The model assigns no subsystems; reactions are grouped by the KEGG pathway of their KEGG reaction, so a group may be only a fragment of its pathway.

1. fatty-acid-CoA ligase (hexadecanoate), EC 6.2.1.3
   ATP + CoA + Hexadecanoate (n-C16:0) → AMP + Palmitoyl-CoA (n-C16:0CoA) + Diphosphate  (cytoplasm)
   Genes: SC2G5.17 [SCO6196] or SC2G5.16 [SCO6195] or SC6G10.04 [SCO2131] or SCC24.15 [SCO2444] or SCC77.28c [SCO2561] or SCC46.05c [SCO2720] or SCE36.03 [SCO3436] or 2SC10A7.10 [SCO4006] or StBAC16H6.18c [SCO5983] or SC4B5.02c [SCO6552] or SC6F7.21 [SCO6968] or SC7A12.11 [SCO7244] or SCO4503 or SCO6790
   Rhea 30754; KEGG R01280; MetaNetX MNXR99153

2. acetyl-CoA carboxylase, EC 6.4.1.2
   Acetyl-CoA + ATP + Bicarbonate → ADP + H+ + Malonyl-CoA + Phosphate  (cytoplasm)
   Genes: (SCC24.16 [SCO2445] or (SC1C2.16 [SCO5535] and SC1C2.17 [SCO5536])) and (SCO2777 or SCO4921 or SCO6271)
   Rhea 11311; KEGG R00742; MetaNetX MNXR82925

3. Malonyl-CoA-ACP transacylase (actinorhodin ACP), EC 1.1.1.100
   acyl carrier protein (specific to actinorhodin PKS) + Malonyl-CoA ⇌ CoA + Malonyl-[acyl-carrier protein] (specific to actinorhodin PKS)  (cytoplasm)
   Genes: SCO5089
   KEGG R01626

4. polyketide chain elongation 1, EC 2.3.1.180
   Acetyl-CoA + H+ + Malonyl-[acyl-carrier protein] (specific to actinorhodin PKS) → Acetoacetyl-ACP (specific to actinorhodin PKS) + CO2 + CoA  (cytoplasm)
   Genes: SCO5087 and SCO5088
   KEGG R10707; MetaNetX MNXR30423

5. Malonyl-CoA-ACP transacylase (calcium-dependent antibiotics ACP), EC 2.3.1.39
   acyl carrier protein (specific to CDA) + Malonyl-CoA ⇌ CoA + Malonyl-[acyl-carrier protein] (specific to CDA)  (cytoplasm)
   Genes: SCO2387 and SCE29.18c [SCO3249]
   KEGG R01626; MetaNetX MNXR1964

6. beta-ketoacyl-ACP synthase (2) (calcium-dependent antibiotics ACP), EC 2.3.1.180
   Acetyl-CoA + H+ + Malonyl-[acyl-carrier protein] (specific to CDA) → Acetoacetyl-ACP (specific to CDA) + CO2 + CoA  (cytoplasm)
   Genes: (SCO3246 or SCO1271 or SCO2388 or SCO6564 or SCO6826 or SCP1233B) and SCE29.18c [SCO3249]
   KEGG R10707; MetaNetX MNXR3115

7. 3-oxoacyl-[acyl-carrier-protein] reductase (n-C4:0), EC 1.1.1.100
   Acetoacetyl-ACP (specific to CDA) + H+ + NADPH ⇌ (3R)-3-Hydroxybutanoyl-[acyl-carrier protein] + NADP+  (cytoplasm)
   Genes: fabG [SCO0330] or fabG [SCO1345] or SCO1346 or SCO1815 or SCI8.16 [SCO1831] or SCO3502 or fabG [SCO4501] or SCD31.06 [SCO4681] or SCO6264 or SCO7266
   KEGG R04533; MetaNetX MNXR3137

8. 3-hydroxyacyl-[acyl-carrier-protein] dehydratase (n-C4:0), EC 4.2.1.59
   (3R)-3-Hydroxybutanoyl-[acyl-carrier protein] → But-2-enoyl-[acyl-carrier protein] + H2O  (cytoplasm)
   KEGG R04428; MetaNetX MNXR3189

9. enoyl-[acyl-carrier-protein] reductase (NADH) (n-C4:0), EC 1.3.1.9
   But-2-enoyl-[acyl-carrier protein] + H+ + NADH → Butyryl-ACP (n-C4:0ACP) + NAD+  (cytoplasm)
   Genes: SCO1814
   KEGG R04429; MetaNetX MNXR108883

10. 3-oxoacyl-[acyl-carrier-protein] synthase (n-C6:0), EC 2.3.1.179
   Butyryl-ACP (n-C4:0ACP) + H+ + Malonyl-[acyl-carrier protein] (specific to CDA) → 3-Oxohexanoyl-[acyl-carrier protein] + acyl carrier protein (specific to CDA) + CO2  (cytoplasm)
   Genes: SCO0548 or SCO1266 or SCO2390 or SCO3248
   KEGG R04952; MetaNetX MNXR81385

11. 3-oxoacyl-[acyl-carrier-protein] reductase (n-C6:0), EC 1.1.1.100
   3-Oxohexanoyl-[acyl-carrier protein] + H+ + NADPH ⇌ (R)-3-Hydroxyhexanoyl-[acyl-carrier protein] + NADP+  (cytoplasm)
   Genes: fabG [SCO0330] or fabG [SCO1345] or SCO1346 or SCO1815 or SCI8.16 [SCO1831] or SCO3502 or fabG [SCO4501] or SCD31.06 [SCO4681] or SCO6264 or SCO7266
   KEGG R04953; MetaNetX MNXR3195

12. 3-hydroxyacyl-[acyl-carrier-protein] dehydratase (n-C6:0), EC 4.2.1.59
   (R)-3-Hydroxyhexanoyl-[acyl-carrier protein] → H2O + trans-Hex-2-enoyl-[acyl-carrier protein]  (cytoplasm)
   KEGG R04954; MetaNetX MNXR3209

13. enoyl-[acyl-carrier-protein] reductase (NADH) (n-C6:0), EC 1.3.1.9
   H+ + NADH + trans-Hex-2-enoyl-[acyl-carrier protein] → Hexanoyl-ACP (n-C6:0ACP) + NAD+  (cytoplasm)
   Genes: SCO1814
   KEGG R04955; MetaNetX MNXR109246

14. enoyl-[acyl-carrier-protein] reductase (NADPH) (n-C6:0), EC 1.3.1.10
   H+ + NADPH + trans-Hex-2-enoyl-[acyl-carrier protein] → Hexanoyl-ACP (n-C6:0ACP) + NADP+  (cytoplasm)
   Genes: SCO1814
   KEGG R04956; MetaNetX MNXR109247

15. enoyl-[acyl-carrier-protein] reductase (NADPH) (n-C4:0), EC 1.3.1.10
   But-2-enoyl-[acyl-carrier protein] + H+ + NADPH → Butyryl-ACP (n-C4:0ACP) + NADP+  (cytoplasm)
   Genes: SCO1814
   KEGG R04430; MetaNetX MNXR108884

16. Malonyl-CoA-ACP transacylase, EC 2.3.1.39
   acyl carrier protein + Malonyl-CoA ⇌ CoA + Malonyl-[acyl-carrier protein]  (cytoplasm)
   Genes: SCO2387 and (acpP [SCO2389] or SCF11.29c [SCO0549] or 2SCG18.14c [SCO1267] or 2SCG18.19c [SCO1272])
   KEGG R01626; MetaNetX MNXR2503

17. 3-oxoacyl-[acyl-carrier-protein] synthase (n-C10:0), EC 2.3.1.179
   H+ + Malonyl-[acyl-carrier protein] + Octanoyl-ACP (n-C8:0ACP) → 3-Oxodecanoyl-[acyl-carrier protein] + acyl carrier protein + CO2  (cytoplasm)
   Genes: SCO0548 or SCO2390 or SCO1266 or SCO3248
   KEGG R04960; MetaNetX MNXR81380

18. 3-oxoacyl-[acyl-carrier-protein] reductase (n-C10:0), EC 1.1.1.100
   3-Oxodecanoyl-[acyl-carrier protein] + H+ + NADPH ⇌ (R)-3-Hydroxydecanoyl-[acyl-carrier protein] + NADP+  (cytoplasm)
   Genes: fabG [SCO0330] or fabG [SCO1345] or SCO1346 or SCO1815 or SCI8.16 [SCO1831] or SCO3502 or fabG [SCO4501] or SCD31.06 [SCO4681] or SCO6264 or SCO7266
   KEGG R04534; MetaNetX MNXR69569

19. 3-hydroxyacyl-[acyl-carrier-protein] dehydratase (n-C10:0), EC 4.2.1.59
   (R)-3-Hydroxydecanoyl-[acyl-carrier protein] → H2O + trans-Dec-2-enoyl-[acyl-carrier protein]  (cytoplasm)
   KEGG R04535; MetaNetX MNXR68530

20. enoyl-[acyl-carrier-protein] reductase (NADH) (n-C10:0), EC 1.3.1.9
   H+ + NADH + trans-Dec-2-enoyl-[acyl-carrier protein] → Decanoyl-[acp] + NAD+  (cytoplasm)
   Genes: SCO1814
   KEGG R04961; MetaNetX MNXR68768

21. 3-oxoacyl-[acyl-carrier-protein] synthase (n-C12:0), EC 2.3.1.179
   Decanoyl-[acp] + H+ + Malonyl-[acyl-carrier protein] → 3-Oxododecanoyl-[acyl-carrier protein] + acyl carrier protein + CO2  (cytoplasm)
   Genes: SCO0548 or SCO2390 or SCO1266 or SCO3248
   KEGG R04963; MetaNetX MNXR81381

22. 3-oxoacyl-[acyl-carrier-protein] reductase (n-C12:0), EC 1.1.1.100
   3-Oxododecanoyl-[acyl-carrier protein] + H+ + NADPH ⇌ (R)-3-Hydroxydodecanoyl-[acyl-carrier protein] + NADP+  (cytoplasm)
   Genes: fabG [SCO0330] or fabG [SCO1345] or SCO1346 or SCO1815 or SCI8.16 [SCO1831] or SCO3502 or fabG [SCO4501] or SCD31.06 [SCO4681] or SCO6264 or SCO7266
   KEGG R04964; MetaNetX MNXR3930

23. 3-hydroxyacyl-[acyl-carrier-protein] dehydratase (n-C12:0), EC 4.2.1.59
   (R)-3-Hydroxydodecanoyl-[acyl-carrier protein] → H2O + trans-Dodec-2-enoyl-[acyl-carrier protein]  (cytoplasm)
   KEGG R04965; MetaNetX MNXR3357

24. enoyl-[acyl-carrier-protein] reductase (NADH) (n-C12:0), EC 1.3.1.9
   H+ + NADH + trans-Dodec-2-enoyl-[acyl-carrier protein] → Dodecanoyl-[acyl-carrier protein] + NAD+  (cytoplasm)
   Genes: SCO1814
   KEGG R04724; MetaNetX MNXR68770

25. 3-oxoacyl-[acyl-carrier-protein] synthase (n-C14:0), EC 2.3.1.179
   Dodecanoyl-[acyl-carrier protein] + H+ + Malonyl-[acyl-carrier protein] → 3-Oxotetradecanoyl-[acyl-carrier protein] + acyl carrier protein + CO2  (cytoplasm)
   Genes: SCO0548 or SCO2390 or SCO1266 or SCO3248
   KEGG R04726; MetaNetX MNXR81382

26. 3-oxoacyl-[acyl-carrier-protein] reductase (n-C14:0), EC 1.1.1.100
   3-Oxotetradecanoyl-[acyl-carrier protein] + H+ + NADPH ⇌ (R)-3-Hydroxytetradecanoyl-[acyl-carrier protein] + NADP+  (cytoplasm)
   Genes: fabG [SCO0330] or fabG [SCO1345] or SCO1346 or SCO1815 or SCI8.16 [SCO1831] or SCO3502 or fabG [SCO4501] or SCD31.06 [SCO4681] or SCO6264 or SCO7266
   KEGG R04566; MetaNetX MNXR1983

27. 3-hydroxyacyl-[acyl-carrier-protein] dehydratase (n-C14:0), EC 4.2.1.59
   (R)-3-Hydroxytetradecanoyl-[acyl-carrier protein] → H2O + trans-Tetradec-2-enoyl-[acyl-carrier protein]  (cytoplasm)
   KEGG R04568; MetaNetX MNXR3410

28. enoyl-[acyl-carrier-protein] reductase (NADH) (n-C14:0), EC 1.3.1.9
   H+ + NADH + trans-Tetradec-2-enoyl-[acyl-carrier protein] → Tetradecanoyl-[acp] + NAD+  (cytoplasm)
   Genes: SCO1814
   KEGG R04966; MetaNetX MNXR68773

29. 3-oxoacyl-[acyl-carrier-protein] synthase (n-C16:0), EC 2.3.1.179
   H+ + Malonyl-[acyl-carrier protein] + Tetradecanoyl-[acp] → 3-Oxohexadecanoyl-[acyl-carrier protein] + acyl carrier protein + CO2  (cytoplasm)
   Genes: SCO0548 or SCO2390 or SCO1266 or SCO3248
   KEGG R04968; MetaNetX MNXR81383

30. 3-oxoacyl-[acyl-carrier-protein] reductase (n-C16:0), EC 1.1.1.100
   3-Oxohexadecanoyl-[acyl-carrier protein] + H+ + NADPH ⇌ R-3-hydroxypalmitoyl-[acyl-carrier protein] + NADP+  (cytoplasm)
   Genes: fabG [SCO0330] or fabG [SCO1345] or SCO1346 or SCO1815 or SCI8.16 [SCO1831] or SCO3502 or fabG [SCO4501] or SCD31.06 [SCO4681] or SCO6264 or SCO7266
   KEGG R04543; MetaNetX MNXR4072

31. 3-hydroxyacyl-[acyl-carrier-protein] dehydratase (n-C16:0), EC 4.2.1.59
   R-3-hydroxypalmitoyl-[acyl-carrier protein] → H2O + trans-Hexadec-2-enoyl-[acyl-carrier protein]  (cytoplasm)
   KEGG R04544; MetaNetX MNXR82582

32. enoyl-[acyl-carrier-protein] reductase (NADH) (n-C16:0), EC 1.3.1.9
   H+ + NADH + trans-Hexadec-2-enoyl-[acyl-carrier protein] → NAD+ + Hexadecanoyl-[acp]  (cytoplasm)
   Genes: SCO1814
   KEGG R04969; MetaNetX MNXR109258

33. 3-oxoacyl-[acyl-carrier-protein] synthase (n-C18:0), EC 2.3.1.179
   H+ + Malonyl-[acyl-carrier protein] + Hexadecanoyl-[acp] → 3-Oxooctadecanoyl-[acyl-carrier protein] + acyl carrier protein + CO2  (cytoplasm)
   Genes: SCO0548 or SCO2390 or SCO1266 or SCO3248
   KEGG R07762; MetaNetX MNXR48165

34. 3-oxoacyl-[acyl-carrier-protein] reductase (n-C18:0), EC 1.1.1.100
   3-Oxooctadecanoyl-[acyl-carrier protein] + H+ + NADPH ⇌ (R)-3-Hydroxyoctadecanoyl-[acyl-carrier protein] + NADP+  (cytoplasm)
   Genes: fabG [SCO0330] or fabG [SCO1345] or SCO1346 or SCO1815 or SCI8.16 [SCO1831] or SCO3502 or fabG [SCO4501] or SCD31.06 [SCO4681] or SCO6264 or SCO7266
   KEGG R07763; MetaNetX MNXR192

35. 3-hydroxyacyl-[acyl-carrier-protein] dehydratase (n-C18:0), EC 4.2.1.61
   (R)-3-Hydroxyoctadecanoyl-[acyl-carrier protein] → H2O + trans-octadec-2-enoyl-[acyl-carrier protein]  (cytoplasm)
   KEGG R07764; MetaNetX MNXR3430

36. enoyl-[acyl-carrier-protein] reductase (NADH) (n-C18:0), EC 1.3.1.9
   H+ + NADH + trans-octadec-2-enoyl-[acyl-carrier protein] → NAD+ + Octadecanoyl-ACP (n-C18:0ACP)  (cytoplasm)
   Genes: SCO1814
   KEGG R07765; MetaNetX MNXR111353

37. Acetyl-CoA ACP transacylase, EC 2.3.1.180
   acyl carrier protein + Acetyl-CoA ⇌ Acetyl-ACP + CoA  (cytoplasm)
   Genes: (SCO1271 or SCO2388 or SCO6564) and (acpP [SCO2389] or SCF11.29c [SCO0549] or 2SCG18.14c [SCO1267] or 2SCG18.19c [SCO1272])
   KEGG R01624; MetaNetX MNXR69075

38. beta-ketoacyl-ACP synthase, EC 2.3.1.179
   Acetyl-ACP + H+ + Malonyl-[acyl-carrier protein] → acyl carrier protein + Acetoacetyl-ACP + CO2  (cytoplasm)
   Genes: SCO0548 or SCO2390 or SCO1266 or SCO3248
   KEGG R04355; MetaNetX MNXR2500

39. 3-oxoacyl-[acyl-carrier-protein] reductase (n-C4:0), EC 1.1.1.100
   Acetoacetyl-ACP + H+ + NADPH ⇌ (3R)-3-Hydroxybutanoyl-[acyl-carrier protein] + NADP+  (cytoplasm)
   Genes: fabG [SCO0330] or fabG [SCO1345] or SCO1346 or SCO1815 or SCI8.16 [SCO1831] or SCO3502 or fabG [SCO4501] or SCD31.06 [SCO4681] or SCO6264 or SCO7266
   KEGG R04533

40. 3-hydroxyacyl-[acyl-carrier-protein] dehydratase (n-C4:0), EC 4.2.1.59
   (3R)-3-Hydroxybutanoyl-[acyl-carrier protein] → But-2-enoyl-[acyl-carrier protein] + H2O  (cytoplasm)
   KEGG R04428

41. enoyl-[acyl-carrier-protein] reductase (NADH) (n-C4:0), EC 1.3.1.9
   But-2-enoyl-[acyl-carrier protein] + H+ + NADH → Butyryl-ACP (n-C4:0ACP) + NAD+  (cytoplasm)
   Genes: SCO1814
   KEGG R04429; MetaNetX MNXR1843

42. 3-oxoacyl-[acyl-carrier-protein] synthase (n-C6:0), EC 2.3.1.179
   Butyryl-ACP (n-C4:0ACP) + H+ + Malonyl-[acyl-carrier protein] → 3-Oxohexanoyl-[acyl-carrier protein] + acyl carrier protein + CO2  (cytoplasm)
   Genes: SCO0548 or SCO2390 or SCO1266 or SCO3248
   KEGG R04952; MetaNetX MNXR81385

43. 3-oxoacyl-[acyl-carrier-protein] reductase (n-C6:0), EC 1.1.1.100
   3-Oxohexanoyl-[acyl-carrier protein] + H+ + NADPH ⇌ (R)-3-Hydroxyhexanoyl-[acyl-carrier protein] + NADP+  (cytoplasm)
   Genes: fabG [SCO0330] or fabG [SCO1345] or SCO1346 or SCO1815 or SCI8.16 [SCO1831] or SCO3502 or fabG [SCO4501] or SCD31.06 [SCO4681] or SCO6264 or SCO7266
   KEGG R04953; MetaNetX MNXR4376

44. 3-hydroxyacyl-[acyl-carrier-protein] dehydratase (n-C6:0), EC 4.2.1.59
   (R)-3-Hydroxyhexanoyl-[acyl-carrier protein] → H2O + trans-Hex-2-enoyl-[acyl-carrier protein]  (cytoplasm)
   KEGG R04954; MetaNetX MNXR3482

45. enoyl-[acyl-carrier-protein] reductase (NADH) (n-C6:0), EC 1.3.1.9
   H+ + NADH + trans-Hex-2-enoyl-[acyl-carrier protein] → Hexanoyl-ACP (n-C6:0ACP) + NAD+  (cytoplasm)
   Genes: SCO1814
   KEGG R04955; MetaNetX MNXR68780

46. 3-oxoacyl-[acyl-carrier-protein] synthase (n-C8:0), EC 2.3.1.179
   H+ + Hexanoyl-ACP (n-C6:0ACP) + Malonyl-[acyl-carrier protein] → 3-Oxooctanoyl-[acyl-carrier protein] + acyl carrier protein + CO2  (cytoplasm)
   Genes: SCO0548 or SCO2390 or SCO1266 or SCO3248
   KEGG R04957; MetaNetX MNXR81386

47. 3-oxoacyl-[acyl-carrier-protein] reductase (n-C8:0), EC 1.1.1.100
   3-Oxooctanoyl-[acyl-carrier protein] + H+ + NADPH ⇌ (R)-3-Hydroxyoctanoyl-[acyl-carrier protein] + NADP+  (cytoplasm)
   Genes: fabG [SCO0330] or fabG [SCO1345] or SCO1346 or SCO1815 or SCI8.16 [SCO1831] or SCO3502 or fabG [SCO4501] or SCD31.06 [SCO4681] or SCO6264 or SCO7266
   KEGG R04536; MetaNetX MNXR4420

48. 3-hydroxyacyl-[acyl-carrier-protein] dehydratase (n-C8:0), EC 4.2.1.59
   (R)-3-Hydroxyoctanoyl-[acyl-carrier protein] → H2O + trans-Oct-2-enoyl-[acyl-carrier protein]  (cytoplasm)
   KEGG R04537; MetaNetX MNXR3506

49. enoyl-[acyl-carrier-protein] reductase (NADH) (n-C8:0), EC 1.3.1.9
   H+ + NADH + trans-Oct-2-enoyl-[acyl-carrier protein] → NAD+ + Octanoyl-ACP (n-C8:0ACP)  (cytoplasm)
   Genes: SCO1814
   KEGG R04958; MetaNetX MNXR68782

50. enoyl-[acyl-carrier-protein] reductase (NADPH) (n-C8:0), EC 1.3.1.10
   H+ + NADPH + trans-Oct-2-enoyl-[acyl-carrier protein] → NADP+ + Octanoyl-ACP (n-C8:0ACP)  (cytoplasm)
   Genes: SCO1814
   KEGG R04959; MetaNetX MNXR68783

51. enoyl-[acyl-carrier-protein] reductase (NADPH) (n-C6:0), EC 1.3.1.10
   H+ + NADPH + trans-Hex-2-enoyl-[acyl-carrier protein] → Hexanoyl-ACP (n-C6:0ACP) + NADP+  (cytoplasm)
   Genes: SCO1814
   KEGG R04956; MetaNetX MNXR68781

52. enoyl-[acyl-carrier-protein] reductase (NADPH) (n-C4:0), EC 1.3.1.10
   But-2-enoyl-[acyl-carrier protein] + H+ + NADPH → Butyryl-ACP (n-C4:0ACP) + NADP+  (cytoplasm)
   Genes: SCO1814
   KEGG R04430; MetaNetX MNXR1844

53. enoyl-[acyl-carrier-protein] reductase (NADPH) (n-C16:0), EC 1.3.1.10
   H+ + NADPH + trans-Hexadec-2-enoyl-[acyl-carrier protein] → NADP+ + Hexadecanoyl-[acp]  (cytoplasm)
   Genes: SCO1814
   KEGG R04970; MetaNetX MNXR109259

54. enoyl-[acyl-carrier-protein] reductase (NADPH) (n-C14:0), EC 1.3.1.10
   H+ + NADPH + trans-Tetradec-2-enoyl-[acyl-carrier protein] → Tetradecanoyl-[acp] + NADP+  (cytoplasm)
   Genes: SCO1814
   KEGG R04967; MetaNetX MNXR68774

55. enoyl-[acyl-carrier-protein] reductase (NADPH) (n-C12:0), EC 1.3.1.10
   H+ + NADPH + trans-Dodec-2-enoyl-[acyl-carrier protein] → Dodecanoyl-[acyl-carrier protein] + NADP+  (cytoplasm)
   Genes: SCO1814
   KEGG R04725; MetaNetX MNXR68771

56. enoyl-[acyl-carrier-protein] reductase (NADPH) (n-C10:0), EC 1.3.1.10
   H+ + NADPH + trans-Dec-2-enoyl-[acyl-carrier protein] → Decanoyl-[acp] + NADP+  (cytoplasm)
   Genes: SCO1814
   KEGG R04962; MetaNetX MNXR68769

57. beta-ketoacyl-ACP synthase (2), EC 2.3.1.180
   Acetyl-CoA + H+ + Malonyl-[acyl-carrier protein] → Acetoacetyl-ACP + CO2 + CoA  (cytoplasm)
   Genes: (SCO1271 or SCO2388 or SCO6564 or SCO3246 or SCO6826 or SCP1233B) and (acpP [SCO2389] or SCF11.29c [SCO0549] or 2SCG18.14c [SCO1267] or 2SCG18.19c [SCO1272])
   KEGG R10707; MetaNetX MNXR69092

58. Malonyl-CoA-ACP transacylase (undecylprodigiosin ACP (redQ)), EC 2.3.1.39
   acyl carrier protein (specific to RED(redQ)) + Malonyl-CoA ⇌ CoA + Malonyl-[acyl-carrier protein] (specific to RED(redQ))  (cytoplasm)
   Genes: SCO2387 and SCO5887
   KEGG R01626; MetaNetX MNXR3496

59. 3-oxoacyl-[acyl-carrier-protein] synthase (n-C8:0), EC 2.3.1.179
   H+ + Hexanoyl-ACP (n-C6:0ACP) + Malonyl-[acyl-carrier protein] (specific to RED(redQ)) → 3-Oxooctanoyl-[acyl-carrier protein] + acyl carrier protein (specific to RED(redQ)) + CO2  (cytoplasm)
   Genes: SCO5886
   KEGG R04957; MetaNetX MNXR81386

60. 3-oxoacyl-[acyl-carrier-protein] reductase (n-C8:0), EC 1.1.1.100
   3-Oxooctanoyl-[acyl-carrier protein] + H+ + NADPH ⇌ (R)-3-Hydroxyoctanoyl-[acyl-carrier protein] + NADP+  (cytoplasm)
   Genes: fabG [SCO0330] or fabG [SCO1345] or SCO1346 or SCO1815 or SCI8.16 [SCO1831] or SCO3502 or fabG [SCO4501] or SCD31.06 [SCO4681] or SCO6264 or SCO7266
   KEGG R04536; MetaNetX MNXR69435

61. 3-hydroxyacyl-[acyl-carrier-protein] dehydratase (n-C8:0), EC 4.2.1.59
   (R)-3-Hydroxyoctanoyl-[acyl-carrier protein] → H2O + trans-Oct-2-enoyl-[acyl-carrier protein]  (cytoplasm)
   KEGG R04537; MetaNetX MNXR69436

62. enoyl-[acyl-carrier-protein] reductase (NADH) (n-C8:0), EC 1.3.1.9
   H+ + NADH + trans-Oct-2-enoyl-[acyl-carrier protein] → NAD+ + Octanoyl-ACP (n-C8:0ACP)  (cytoplasm)
   Genes: SCO1814
   KEGG R04958; MetaNetX MNXR109249

63. 3-oxoacyl-[acyl-carrier-protein] synthase (n-C10:0), EC 2.3.1.179
   H+ + Malonyl-[acyl-carrier protein] (specific to RED(redQ)) + Octanoyl-ACP (n-C8:0ACP) → 3-Oxodecanoyl-[acyl-carrier protein] + acyl carrier protein (specific to RED(redQ)) + CO2  (cytoplasm)
   Genes: SCO5886
   KEGG R04960; MetaNetX MNXR81380

64. 3-oxoacyl-[acyl-carrier-protein] reductase (n-C10:0), EC 1.1.1.100
   3-Oxodecanoyl-[acyl-carrier protein] + H+ + NADPH ⇌ (R)-3-Hydroxydecanoyl-[acyl-carrier protein] + NADP+  (cytoplasm)
   Genes: fabG [SCO0330] or fabG [SCO1345] or SCO1346 or SCO1815 or SCI8.16 [SCO1831] or SCO3502 or fabG [SCO4501] or SCD31.06 [SCO4681] or SCO6264 or SCO7266
   KEGG R04534; MetaNetX MNXR3503

65. 3-hydroxyacyl-[acyl-carrier-protein] dehydratase (n-C10:0), EC 4.2.1.59
   (R)-3-Hydroxydecanoyl-[acyl-carrier protein] → H2O + trans-Dec-2-enoyl-[acyl-carrier protein]  (cytoplasm)
   KEGG R04535; MetaNetX MNXR3506

66. enoyl-[acyl-carrier-protein] reductase (NADH) (n-C10:0), EC 1.3.1.9
   H+ + NADH + trans-Dec-2-enoyl-[acyl-carrier protein] → Decanoyl-ACP (n-C10:0ACP) + NAD+  (cytoplasm)
   Genes: SCO1814
   KEGG R04961; MetaNetX MNXR109252

67. 3-oxoacyl-[acyl-carrier-protein] synthase (n-C12:0), EC 2.3.1.179
   Decanoyl-ACP (n-C10:0ACP) + H+ + Malonyl-[acyl-carrier protein] (specific to RED(redQ)) → 3-Oxododecanoyl-[acyl-carrier protein] + acyl carrier protein (specific to RED(redQ)) + CO2  (cytoplasm)
   Genes: SCO5886
   KEGG R04963; MetaNetX MNXR81381

68. 3-oxoacyl-[acyl-carrier-protein] reductase (n-C12:0), EC 1.1.1.100
   3-Oxododecanoyl-[acyl-carrier protein] + H+ + NADPH ⇌ (R)-3-Hydroxydodecanoyl-[acyl-carrier protein] + NADP+  (cytoplasm)
   Genes: fabG [SCO0330] or fabG [SCO1345] or SCO1346 or SCO1815 or SCI8.16 [SCO1831] or SCO3502 or fabG [SCO4501] or SCD31.06 [SCO4681] or SCO6264 or SCO7266
   KEGG R04964; MetaNetX MNXR3513

69. 3-hydroxyacyl-[acyl-carrier-protein] dehydratase (n-C12:0), EC 4.2.1.59
   (R)-3-Hydroxydodecanoyl-[acyl-carrier protein] → H2O + trans-Dodec-2-enoyl-[acyl-carrier protein]  (cytoplasm)
   KEGG R04965; MetaNetX MNXR3542

70. enoyl-[acyl-carrier-protein] reductase (NADH) (n-C12:0), EC 1.3.1.9
   H+ + NADH + trans-Dodec-2-enoyl-[acyl-carrier protein] → Dodecanoyl-ACP (n-C12:0ACP) (redQ) + NAD+  (cytoplasm)
   Genes: SCO1814
   KEGG R04724; MetaNetX MNXR109080

71. dodecanoyl-redQ thioesterase
   Dodecanoyl-ACP (n-C12:0ACP) (redQ) + H2O → acyl carrier protein (specific to RED(redQ)) + Dodecanoate (n-C12:0) + H+  (cytoplasm)
   Genes: SCO5894
   KEGG R04014; MetaNetX MNXR108591

72. enoyl-[acyl-carrier-protein] reductase (NADPH) (n-C12:0), EC 1.3.1.10
   H+ + NADPH + trans-Dodec-2-enoyl-[acyl-carrier protein] → Dodecanoyl-ACP (n-C12:0ACP) (redQ) + NADP+  (cytoplasm)
   Genes: SCO1814
   KEGG R04725; MetaNetX MNXR109081

73. enoyl-[acyl-carrier-protein] reductase (NADPH) (n-C10:0), EC 1.3.1.10
   H+ + NADPH + trans-Dec-2-enoyl-[acyl-carrier protein] → Decanoyl-ACP (n-C10:0ACP) + NADP+  (cytoplasm)
   Genes: SCO1814
   KEGG R04962; MetaNetX MNXR109253

74. enoyl-[acyl-carrier-protein] reductase (NADPH) (n-C8:0), EC 1.3.1.10
   H+ + NADPH + trans-Oct-2-enoyl-[acyl-carrier protein] → NADP+ + Octanoyl-ACP (n-C8:0ACP)  (cytoplasm)
   Genes: SCO1814
   KEGG R04959; MetaNetX MNXR109250

75. beta-ketoacyl-ACP synthase (2) (undecylprodigiosin ACP), EC 2.3.1.180
   Acetyl-CoA + H+ + Malonyl-[acyl-carrier protein] (specific to RED(redQ)) → Acetoacetyl-ACP (specific to RED(redQ)) + CO2 + CoA  (cytoplasm)
   Genes: SCO5888 and SCO5887
   KEGG R10707; MetaNetX MNXR3520

76. 3-oxoacyl-[acyl-carrier-protein] reductase (n-C4:0), EC 1.1.1.100
   Acetoacetyl-ACP (specific to RED(redQ)) + H+ + NADPH ⇌ (3R)-3-Hydroxybutanoyl-[acyl-carrier protein] + NADP+  (cytoplasm)
   Genes: fabG [SCO0330] or fabG [SCO1345] or SCO1346 or SCO1815 or SCI8.16 [SCO1831] or SCO3502 or fabG [SCO4501] or SCD31.06 [SCO4681] or SCO6264 or SCO7266
   KEGG R04533; MetaNetX MNXR3568

77. 3-hydroxyacyl-[acyl-carrier-protein] dehydratase (n-C4:0), EC 4.2.1.59
   (3R)-3-Hydroxybutanoyl-[acyl-carrier protein] → But-2-enoyl-[acyl-carrier protein] + H2O  (cytoplasm)
   KEGG R04428; MetaNetX MNXR69467

78. enoyl-[acyl-carrier-protein] reductase (NADH) (n-C4:0), EC 1.3.1.9
   But-2-enoyl-[acyl-carrier protein] + H+ + NADH → Butyryl-ACP (n-C4:0ACP) + NAD+  (cytoplasm)
   Genes: SCO1814
   KEGG R04429; MetaNetX MNXR108883

79. 3-oxoacyl-[acyl-carrier-protein] synthase (n-C6:0), EC 2.3.1.179
   Butyryl-ACP (n-C4:0ACP) + H+ + Malonyl-[acyl-carrier protein] (specific to RED(redQ)) → 3-Oxohexanoyl-[acyl-carrier protein] + acyl carrier protein (specific to RED(redQ)) + CO2  (cytoplasm)
   Genes: SCO5886
   KEGG R04952; MetaNetX MNXR81385

80. 3-oxoacyl-[acyl-carrier-protein] reductase (n-C6:0), EC 1.1.1.100
   3-Oxohexanoyl-[acyl-carrier protein] + H+ + NADPH ⇌ (R)-3-Hydroxyhexanoyl-[acyl-carrier protein] + NADP+  (cytoplasm)
   Genes: fabG [SCO0330] or fabG [SCO1345] or SCO1346 or SCO1815 or SCI8.16 [SCO1831] or SCO3502 or fabG [SCO4501] or SCD31.06 [SCO4681] or SCO6264 or SCO7266
   KEGG R04953; MetaNetX MNXR74464

81. 3-hydroxyacyl-[acyl-carrier-protein] dehydratase (n-C6:0), EC 4.2.1.59
   (R)-3-Hydroxyhexanoyl-[acyl-carrier protein] → H2O + trans-Hex-2-enoyl-[acyl-carrier protein]  (cytoplasm)
   KEGG R04954; MetaNetX MNXR3602

82. enoyl-[acyl-carrier-protein] reductase (NADH) (n-C6:0), EC 1.3.1.9
   H+ + NADH + trans-Hex-2-enoyl-[acyl-carrier protein] → Hexanoyl-ACP (n-C6:0ACP) + NAD+  (cytoplasm)
   Genes: SCO1814
   KEGG R04955; MetaNetX MNXR109246

83. enoyl-[acyl-carrier-protein] reductase (NADPH) (n-C6:0), EC 1.3.1.10
   H+ + NADPH + trans-Hex-2-enoyl-[acyl-carrier protein] → Hexanoyl-ACP (n-C6:0ACP) + NADP+  (cytoplasm)
   Genes: SCO1814
   KEGG R04956; MetaNetX MNXR109247

84. enoyl-[acyl-carrier-protein] reductase (NADPH) (n-C4:0), EC 1.3.1.10
   But-2-enoyl-[acyl-carrier protein] + H+ + NADPH → Butyryl-ACP (n-C4:0ACP) + NADP+  (cytoplasm)
   Genes: SCO1814
   KEGG R04430; MetaNetX MNXR108884

85. Malonyl-CoA-ACP transacylase (undecylprodigiosin ACP (redN)), EC 2.3.1.39
   acyl carrier protein (specific to RED(redN)) + Malonyl-CoA ⇌ CoA + Malonyl-[acyl-carrier protein] (specific to RED(redN))  (cytoplasm)
   Genes: SCO2387 and SCO5890
   KEGG R01626; MetaNetX MNXR74148